Recon3D: Oxidative phosphorylation (part 3 of 3)
Organism: Homo sapiens
10 reactions and 101 genes.

reaction | equation | compartment | EC | gene rule | PMID
CYOR u10mi | 2 Ferricytochrome c [mitochondria] + 2 H+ [mitochondria] + Ubiquinol-10 [mitochondria] => 2 Ferrocytochrome C [mitochondria] + 4 H+ [inner mitochondrial compartment] + Ubiquinone-10 [mitochondria] | several | - | (UQCRC1 and UQCRH and MT-CYB and UQCR10 and UQCR11 and UQCRC2 and UQCRFS1 and CYC1 and UQCRQ and UQCRB) or (UQCRC1 and UQCRH and MT-CYB and UQCR10 and UQCR11 and UQCRC2 and CYC1 and UQCRFS1 and UQCRQ and UQCRB) | -
CYOOm3i | 4 Ferrocytochrome C [mitochondria] + 7.92 H+ [mitochondria] + O2 [mitochondria] => 4 Ferricytochrome c [mitochondria] + 1.96 H2O [mitochondria] + 4 H+ [inner mitochondrial compartment] + 0.02 Superoxide anion [mitochondria] | several | - | COX8A and COX7A2 and COX5B and COX4I1 and COX8C and COX7A2L and COX7C and MT-CO1 and COX7B and COX6A2 and COX6C and MT-CO2 and COX5A and COX6B2 and MT-CO3 and COX7B2 and COX7A1 and COX6B1 and COX4I2 and COX6A1 | -